Pathway figure: Hormonal regulation of parthenocarpic fruit set in tomato (A) Parthenocarpy obtained either by exogenous treatments or by genetic manipulations of phytohormones
Paper: How Hormones and MADS-Box Transcription Factors Are Involved in Controlling Fruit Set and Parthenocarpy in Tomato. Barbara Molesini, et al. Genes (Basel). 2020 Dec;11(12):1441. PMC7760363, Figure 2
Automatic matches of the figure's words to Homo sapiens gene names (unchecked): ARF5, ARL14, PIN4, GAST, SET, CDKN2A, MECR, TTC1

Caption: Schematic model of hormonal regulation of parthenocarpic fruit set in tomato (A) Parthenocarpy obtained either by exogenous treatments or by genetic manipulations of phytohormones. Gene name in blue means that the gene overexpression leads to parthenocarpy; gene name in pink indicates that the gene silencing causes parthenocarpy. TIR-1 (TRANSPORT INHIBITOR RESPONSE 1), auxin receptor; ARF5/7/8 (Auxin Response Factor 5/7/8) components of the auxin signaling pathway; PAD-1 (aminotransferase) implicated in auxin biosynthesis; PIN4 (PIN-formed 4 auxin efflux carrier), component of the auxin transport; AUCSIA (AUxin Cum Silencing Action), probably implicated in the regulation of auxin transport; DELLA, repressors of GA responses; GA20ox (GA 20 oxidase) a GA biosynthetic gene; GA2ox (GA 2 oxidase), a GA catabolic enzyme; NCED (nine-cis-epoxycarotenoid dioxygenase) an ABA biosynthetic gene; ETR-1 (Ethylene receptor 1), implicated in ethylene perception; TPR1, (tetratricopeptide repeat protein 1), able to bind the ethylene receptor. (B) Interplay between auxin and GAs. Before fertilization, the regulatory complex formed by DELLA, an unidentified transcriptional regulator (?), and ARF7, represses the transcription of auxin-related genes and the complex IAA9/ARF7 inhibits the transcription of enzymes involved in GAs biosynthesis. After fertilization, the increased auxin level inside the ovules determines the degradation of IAA9, thus permitting the activation of GA biosynthesis. As a consequence, DELLA repressor is degraded, allowing the dimerization of ARF7 with additional ARF (ARF?) to modulate the transcription of auxin-related genes, thus inducing ovary growth.
